MalR2 regulon
Oceanobacillus iheyensis HTE831, RegPrecise 3

Biological process: Maltose utilization; Maltodextrin utilization
Effector: Maltose
Regulator family: LacI
Regulator locus tag: OB2557
Regulog: MalR2 - Bacillales
Regulator type: Transcription factor
Regulation mode: repressor
Size: 2 genes in 2 operons
Method: comparative genomics reconstruction; positions are relative to the first gene's start codon

Regulated operons:
Operon nplT
  Sites: TTGCGCAACCGGTTGCACAT at -230 (score 5); TTACGCAAGCGCTTTCACAA at -176 (score 6)
  nplT (OB2561): Neopullulanase (EC 3.2.1.135)
Operon malE
  Site: TTGTGAAAGCGCTTGCGTAA at -126 (score 6)
  malE (OB2560): Maltose/maltodextrin ABC transporter, substrate-binding protein
